N(7)-methylguanine-tRNA biosynthesis in Psychromonas ingrahamii (strain DSM 17664 / CCUG 51855 / 37)

Class: tRNA modification

Member: tRNA (guanine-N(7)-)-methyltransferase, gene trmB (Ping_0377), UniProt A1SRX3, EC 2.1.1.33
  guanosine(46) in tRNA + S-adenosyl-L-methionine = N(7)-methylguanosine(46) in tRNA + S-adenosyl-L-homocysteine [RHEA:42708]
  Evidence for the pathway: by sequence model
